One subsystem of iRC1080, a genome-scale metabolic model of Chlamydomonas reinhardtii: 10 reactions and 8 genes.

reaction | equation | compartment | EC | gene rule | PMID
Citrate synthase | Acetyl-CoA + H2O + Oxaloacetate → Citrate + CoA + H+ | cytosol | 2.3.3.16, 2.3.3.1, 2.3.3.3 | - | -
Aconitate hydratase | Citrate ⇌ Isocitrate | cytosol | 4.2.1.3 | - | -
Citrate synthase | Acetyl-CoA + H2O + Oxaloacetate → Citrate + CoA + H+ | mitochondria | 2.3.3.16, 2.3.3.1, 2.3.3.3 | CRv4_Au5_s12_g3366_t1 | -
Citrate synthase | Acetyl-CoA + H2O + Oxaloacetate → Citrate + CoA + H+ | peroxisome/glyoxysome | 2.3.3.16, 2.3.3.1, 2.3.3.3 | CRv4_Au5_s3_g10140_t1 | -
Aconitate hydratase, glyoxysome | Citrate ⇌ Isocitrate | peroxisome/glyoxysome | 4.2.1.3 | - | -
Isocitrate dehydrogenase  NAD | Isocitrate + NAD+ → 2-Oxoglutarate + CO2 + NADH | mitochondria | 1.1.1.286, 1.1.1.41 | CRv4_Au5_s17_g7620_t1 | -
Oxoglutarate dehydrogenase  lipoamide | 2-Oxoglutarate + H+ + Lipoamide C8H15NOS2 → CO2 + S Succinyldihydrolipoamide C12H20NO4S2 | mitochondria | 1.2.4.2 | CRv4_Au5_s12_g3808_t1 | -
2-oxoglutarate dehydrogenase E2 component | CoA + H+ + S Succinyldihydrolipoamide C12H20NO4S2 ⇌ Dihydrolipoamide C8H17NOS2 + Succinyl-CoA | mitochondria | 2.3.1.61 | CRv4_Au5_s7_g14309_t1 | -
Succinyl-CoA ligase (GDP-forming) | CoA + GTP + Succinate ⇌ GDP + Phosphate + Succinyl-CoA | mitochondria | 6.2.1.4 | CRv4_Au5_s17_g7113_t1 and CRv4_Au5_s3_g11021_t1 | -
Malate dehydrogenase (NADP) | L-Malate + NADP+ → H+ + NADPH + Oxaloacetate | flagellum | 1.1.1.82, 1.1.1.299 | CRv4_Au5_s9_g15688_t1 | -

Genes: CRv4_Au5_s7_g14309_t1, CRv4_Au5_s12_g3808_t1, CRv4_Au5_s12_g3366_t1, CRv4_Au5_s3_g10140_t1, CRv4_Au5_s17_g7620_t1, CRv4_Au5_s9_g15688_t1, CRv4_Au5_s17_g7113_t1, CRv4_Au5_s3_g11021_t1

Subsystem: TCA cycle